Coenzyme A biosynthesis in Rickettsia felis (strain ATCC VR-1525 / URRWXCal2) (Rickettsia azadi)

Class: Cofactor biosynthesis

Sub-pathway: CoA from (R)-pantothenate
Step 5 of 5: Dephospho-CoA kinase, gene coaE (RF_0177), UniProt Q4UN30, EC 2.7.1.24
  3'-dephospho-CoA + ATP = ADP + CoA + H(+) [RHEA:18245]
  Location: Cytoplasm
  Evidence for the pathway: by sequence model
